L1cam (MGI:MGI:96721)
GO-CAM causal activity model. Organism: Mus musculus.

Annotated activities:
- L1cam has identical protein binding [direct assay: PMID 9048906]
- L1cam has identical protein binding; input L1cam [physical interaction: PMID 18550718]
- L1cam has integrin binding [direct assay: PMID 8557754]
- L1cam acts causally upstream of or within axon guidance (occurs in spinal cord) [mutant phenotype: PMID 18550718]
- L1cam acts causally upstream of or within axon guidance (occurs in optic nerve) [direct assay: PMID 18650339]
- L1cam acts causally upstream of or within heterophilic cell-cell adhesion [mutant phenotype: PMID 8557754]
- L1cam acts causally upstream of or within neuron projection development (occurs in CNS neuron (sensu Vertebrata)) [direct assay: PMID 11283023]
- L1cam acts causally upstream of or within positive regulation of cell-cell adhesion [mutant phenotype: PMID 7669058]
- L1cam acts causally upstream of or within axon guidance [mutant phenotype: PMID 12533613]
- L1cam acts causally upstream of or within homotypic cell-cell adhesion [mutant phenotype: PMID 7613634]
- L1cam acts causally upstream of or within cell-cell adhesion mediated by integrin [mutant phenotype: PMID 8557754]
- L1cam acts causally upstream of or within cell surface receptor signaling pathway (occurs in CNS neuron (sensu Vertebrata)) [direct assay: PMID 7613634]
- L1cam acts causally upstream of or within positive regulation of calcium-mediated signaling [direct assay: PMID 7613634]
- L1cam acts causally upstream of or within leukocyte cell-cell adhesion [mutant phenotype: PMID 8557754]
- L1cam acts causally upstream of or within homophilic cell-cell adhesion [mutant phenotype: PMID 7669058]
- L1cam has protein binding; input Ptprz1 [physical interaction: PMID 12700241]
- L1cam has protein binding; input Nrp1 [physical interaction: PMID 18550718]
- L1cam has protein binding; input Cntn2 [physical interaction: PMID 18550718]
- L1cam has protein binding; input Cd24a [physical interaction: PMID 11283023]
- L1cam has sialic acid binding [direct assay: PMID 11283023]
Other statements:
- CNS neuron (sensu Vertebrata)
- L1cam (located in cell surface) [direct assay: PMID 12514225]
- L1cam (located in external side of plasma membrane (part of CD4-positive, alpha-beta T cell)) [direct assay: PMID 8125140]
- L1cam (located in external side of plasma membrane (part of granule cell)) [direct assay: PMID 7613634]
- L1cam (located in external side of plasma membrane (part of neuroblast (sensu Vertebrata))) [direct assay: PMID 7613634]
- L1cam (located in membrane (part of brain)) [direct assay: PMID 11283023]
- L1cam (located in presynaptic membrane) [direct assay: PMID 16537644]
- L1cam (located in terminal bouton) [direct assay: PMID 16537644]